Organism: Stenotrophomonas maltophilia (strain K279a)

Sub-pathway: GMP from XMP (L-Gln route)
Step 1 of 1: GMP synthase [glutamine-hydrolyzing], gene guaA (Smlt2072), UniProt B2FNS1, EC 6.3.5.2
  XMP + L-glutamine + ATP + H2O = GMP + L-glutamate + AMP + diphosphate + 2 H(+) [RHEA:11680]
  Evidence for the pathway: by sequence model

Pathway: GMP biosynthesis (purine metabolism) in Stenotrophomonas maltophilia (strain K279a).
